MDN1 (MDN1, midasin homolog (yeast))
Signalling relations curated in SPIKE. Organism: Homo sapiens.

Interacts with: PTP4A3 (Y2H) [PMID 17145710, 17353931]; FTSJ1 (Y2H) [PMID 17145710, 17353931]; CASP4 (Y2H) [PMID 17145710]